MNXR184170: reaction in the MetaNetX namespace

Reaction: 2 FERRICYTOCHROME-B5 + a 1-[(15Z)-tetracos-15-enoyl]-2-acyl-phosphoglycerolipid + 2 H2O = 2 FERROCYTOCHROME-B5 + O2 + a 1-tetracosanoyl-2-acyl-phosphoglycerolipid
Not balanced or not checked.
Compounds:
- FERRICYTOCHROME-B5 (MNXM726595; seedM:cpd27029), C34H30FeN4O4*, charge -1, SMILES [*][Fe-]123N4C5=CC6=C(C=C)C(C)=C(C=C7C(C)=C(CCC(=O)[O-])C(=[N+]71)[CH+]C1=C(CCC(=O)[O-])C(C)=C(C=C4C(C=C)=C5C)N12)N63
- a 1-[(15Z)-tetracos-15-enoyl]-2-acyl-phosphoglycerolipid (MNXM742776; chebi:142022), C28H50O8P*2, charge -1, SMILES [*]OP(=O)([O-])OC[C@@H](COC(=O)CCCCCCCCCCCCC/C=C\CCCCCCCC)OC([*])=O
- H2O (WATER; mnx:WATER), H2O, charge 0, SMILES [H]O[H]
- FERROCYTOCHROME-B5 (MNXM726613; seedM:cpd27031), C34H30FeN4O4*, charge -2, SMILES [*][Fe-2]123N4C5=CC6=C(C=C)C(C)=C(C=C7C(C)=C(CCC(=O)[O-])C(=[N+]71)[CH+]C1=C(CCC(=O)[O-])C(C)=C(C=C4C(C=C)=C5C)N12)N63
- O2 (MNXM735438; chebi:15379), O2, charge 0, SMILES O=O
- a 1-tetracosanoyl-2-acyl-phosphoglycerolipid (MNXM742775; chebi:142021), C28H52O8P*2, charge -1, SMILES [*]OP(=O)([O-])OC[C@@H](COC(=O)CCCCCCCCCCCCCCCCCCCCCCC)OC([*])=O
EC numbers: 1.14.19.bc

The same reaction in each source database:
- ModelSEED rxn41660: O2 + 2 H+ + 2 FERROCYTOCHROME-B5 + CPD-17484 = 2 H2O + 2 FERRICYTOCHROME-B5 + CPD-17483
